One subsystem of papla-GEM, a genome-scale metabolic model of Papiliotrema laurentii: 14 reactions and 13 genes.

1. 5-aminolevulinate synthase, EC 2.3.1.37
   H+ + L-glycine + succinyl-CoA → 5-aminolevulinate + CO2 + CoA  (mitochondrion)
   Genes: PAPLA_03969

2. glutamyl-tRNA synthetase, EC 6.1.1.17
   ATP + L-glutamate + tRNA(Glu) → AMP + diphosphate + Glu-tRNA(Glu)  (cytoplasm)
   Genes: PAPLA_05865

3. glutamyl-tRNA synthetase, EC 6.1.1.17
   ATP + L-glutamate + tRNA(Glu) → AMP + diphosphate + Glu-tRNA(Glu)  (mitochondrion)
   Genes: PAPLA_02138

4. porphobilinogen synthase, EC 4.2.1.24
   2 5-aminolevulinate → H+ + 2 H2O + porphobilinogen  (cytoplasm)
   Genes: PAPLA_04534

5. hydroxymethylbilane synthase, EC 2.5.1.61
   H2O + 4 porphobilinogen → 4 ammonium + preuroporphyrinogen  (cytoplasm)
   Genes: PAPLA_02800

6. uroporphyrinogen-III synthase, EC 4.2.1.75
   preuroporphyrinogen → H2O + uroporphyrinogen III  (cytoplasm)
   Genes: PAPLA_02324

7. uroporphyrinogen decarboxylase (uroporphyrinogen III), EC 4.1.1.37
   4 H+ + uroporphyrinogen III → 4 CO2 + coproporphyrinogen III  (cytoplasm)
   Genes: PAPLA_03539

8. coproporphyrinogen oxidase (O2 required), EC 1.3.3.3
   coproporphyrinogen III + 2 H+ + oxygen → 2 CO2 + 2 H2O + protoporphyrinogen  (cytoplasm)
   Genes: PAPLA_05127

9. uroporphyrinogen methyltransferase, EC 2.1.1.107
   2 S-adenosyl-L-methionine + uroporphyrinogen III → H+ + precorrin-2 + 2 S-adenosyl-L-homocysteine  (cytoplasm)
   Genes: PAPLA_04752

10. sirohydrochlorin dehydrogenase, EC 1.3.1.76, 4.99.1.4
   NAD + precorrin-2 → H+ + NADH + sirohydrochlorin  (cytoplasm)
   Genes: PAPLA_05908

11. sirohydrochlorin ferrochetalase, EC 1.3.1.76, 4.99.1.4
   iron(2+) + sirohydrochlorin → 3 H+ + siroheme  (cytoplasm)
   Genes: PAPLA_05908

12. protoporphyrinogen oxidase, EC 1.3.3.4
   3 oxygen + 2 protoporphyrinogen → 6 H2O + 2 protoporphyrin  (mitochondrion)
   Genes: PAPLA_06350

13. ferrochelatase, EC 4.99.1.1
   iron(2+) + protoporphyrin → ferroheme b + 2 H+  (mitochondrion)
   Genes: PAPLA_05971

14. Heme O synthase, EC 2.5.1.-
   farnesyl diphosphate + ferroheme b + H2O → diphosphate + heme o  (mitochondrion)
   Genes: PAPLA_04291

Genes: PAPLA_03969, PAPLA_05127, PAPLA_05971, PAPLA_05865, PAPLA_02138, PAPLA_04291, PAPLA_02800, PAPLA_04534, PAPLA_05908, PAPLA_03539, PAPLA_04752, PAPLA_06350, PAPLA_02324

Subsystem: Porphyrin and chlorophyll metabolism